MNXR178846: TRANS-RXNAVI-26524.ce.brachyexp.CPD-10463_CPD-10463

Reaction: PMF (MNXM01) [side 1] + alpha-D-Aldosyl beta-D-fructoside (MNXM740298) [side 1] = PMF (MNXM01) [side 2] + alpha-D-Aldosyl beta-D-fructoside (MNXM740298) [side 2]
Mass and charge balanced. Transport between compartments.
Compounds:
- PMF (MNXM01; mnx:PMF), H, charge 1, SMILES [H+]
- alpha-D-Aldosyl beta-D-fructoside (MNXM740298; keggC:C04219), C12H22O11, charge 0, SMILES OC[C@H]1O[C@H](O[C@]2(CO)O[C@H](CO)[C@@H](O)[C@@H]2O)C(O)C(O)C1O

The same reaction in each source database:
- ModelSEED rxn29559 (TRANS-RXNAVI-26524.ce.brachyexp.CPD-10463_CPD-10463): H+ [outside] + alpha-D-Aldosyl beta-D-fructoside [outside] = H+ [inside] + alpha-D-Aldosyl beta-D-fructoside [inside]
